MNXR189394: (S)-mandelate dehydrogenase

Reaction: AH2 (MNXM1105763) + phenylglyoxylate (MNXM764) = A (MNXM35) + (S)-mandelate (MNXM726677)
Not balanced or not checked.
Compounds:
- AH2 (MNXM1105763; chebi:17499), H4*, charge 0, SMILES [H][*]([H])([H])[H]
- phenylglyoxylate (MNXM764; chebi:36656), C8H5O3, charge -1, SMILES O=C([O-])C(=O)C1=CC=CC=C1
- A (MNXM35; chebi:13193), H4*, charge 0, SMILES [H][*]([H])([H])[H]
- (S)-mandelate (MNXM726677; chebi:17756), C8H7O3, charge -1, SMILES O=C([O-])[C@@H](O)C1=CC=CC=C1
EC numbers: 1.1.99.31 ((S)-mandelate dehydrogenase)

The same reaction in each source database:
- Rhea 15749: (S)-mandelate + A = phenylglyoxylate + AH2
